MNXR132470: reaction in the MetaNetX namespace

Reaction: Receptor-ligand complex (MNXM162321) = Vasotocin VT1 receptor (MNXM163003) + Vasopressin (MNXM731602)
Not balanced or not checked.

The same reaction in each source database:
- SABIO-RK 13929: Vasopressin + Vasotocin VT1 receptor = Receptor-ligand complex
